SynGO synapse annotation of Sv2b
GO-CAM causal activity model. Organism: Mus musculus.
Rationale: Fig 2: Absence of SV2B Is Associated with Elevated Resting Presynaptic Ca2+ in rod bipolar neurons. Figure 3: Absence of SV2B Is Associated with a Larger Increase in Cumulative Ca2+ and a Change in the Pattern of Exocytosis Figure 4: capacitance measurements show a decrease in the magnitude of the first exocytotic response relative to WT neurons. SV2 deficiency gives rise to both a Ca2+ phenotype and a secretory phenotype. The former is characterized by elevated spatially averaged resting Ca2+ concentration and an enhanced evoked Ca2+ response in nerve terminals. The latter is characterized by a decrease in the number of rapidly releasing vesicles, a decrease in the apparent Ca2+ sensitivity of exocytosis, an early enhance- ment of the secretory response evoked by a stimulus train, and a prolongation of membrane recovery.. Experimental description: M&M: The generation of the SV2B
Gene products: Sv2b

Annotated activities:
1. activity of Sv2b [cell-based assay, genetically encoded fluorescent electrophysiology assay, knockout, patch-clamp recording: PMID 20620874]
   part of: regulation of presynaptic cytosolic calcium ion concentration (occurs in retina) [PMID 20620874]